MNXR178764: TRANS-RXNAVI-26433.ce.brachyexp.CPD-8938_CPD-8938

Reaction: 3,6-anhydro-L-galactofuranose [side 1] = 3,6-anhydro-L-galactofuranose [side 2]
Mass and charge balanced. Transport between compartments.
Compounds:
- 3,6-anhydro-L-galactofuranose (MNXM36133; metacycM:CPD-8938), C6H10O5, charge 0, SMILES O=C[C@@H](O)[C@@H]1OC[C@H](O)[C@H]1O

The same reaction in each source database:
- ModelSEED rxn29432 (TRANS-RXNAVI-26433.ce.brachyexp.CPD-8938_CPD-8938): 3,6-anhydrogalactofuranose [outside] = 3,6-anhydrogalactofuranose [inside]
